Ginsenosides induce ferroptosis of hepatic stellate cells through multi-pathway synergistic action to improve liver fibrosis
Ginsenoside-Mediated Ferroptosis Regulation: Bidirectional Effects and Therapeutic Potential in Diseases. Yuanyuan Wang, et al. Int J Mol Sci. 2026 Apr;27(7). PMC13073028, F3

Mechanism by which ginsenosides induce ferroptosis of hepatic stellate cells through multi-pathway synergistic action to improve liver fibrosis. GRb1: ginsenoside Rb1. GRg3: ginsenoside Rg3. GRh2: ginsenoside Rh2. GRk1: ginsenoside Rk1. BECN1: Beclin-1. SLC7A11: solute family 7 member 11. miR-6945-3p: microRNA-6945-3p. DNMT3B: DNA methyltransferase 3B. ACSL4: long-chain acyl-CoA synthase 4. IRF1: interferon regulatory factor 1. HK2: hexokinase 2. LPCAT3: Lysophosphatidylcholine Acyltransferase 3. ALOX5: Arachidonate Lipoxygenase 5

Possible Homo sapiens genes, matched automatically to the figure's text: BECN1, SLC7A11, ACSL4, HK2, LPCAT3, ALOX5, IRF1, DNMT3B, GRK1
